Organism: Homo sapiens

Regulation collected from pathway and interaction resources:
HSPB8 (Heat shock protein beta-8) acts on [this gene product] [HINT, HPRD, HuRI, IntAct, Lit-BM-17, PhosphoPoint, SPIKE; PMID 26496610, 32707033, 33961781, 11591653, 16189514, 21516116, 25036637, 32296183]
PRKCD (Protein kinase C delta type) activates [this gene product] [PhosphoSite, SIGNOR, Sparser, iPTMnet; PMID 23108398, 25925243, 28680391]
MTOR (Serine/threonine-protein kinase mTOR) acts on [this gene product] [HPRD, PhosphoSite, iPTMnet, phosphoELM; PMID 27659916, 34685619]
SQSTM1 (Sequestosome-1) acts on [this gene product] [HINT, InnateDB, REACH; PMID 19229298, 19931284]
CDK5 (Cyclin-dependent kinase 5) inhibits [this gene product] [SIGNOR; PMID 31955914]
CUL1+RBX1+SKP1 complex inhibits [this gene product] [SIGNOR; PMID 34215846]
FBXO22 (F-box only protein 22) inhibits [this gene product] [SIGNOR; PMID 34215846]
MAPK3 (Mitogen-activated protein kinase 3) inhibits [this gene product] [PhosphoSite, SIGNOR; PMID 34215846]
HSF1 (Heat shock factor protein 1) represses transcription of [this gene product] [DoRothEA-A, ExTRI, HTRI, HTRIdb, TRRUST, DoRothEA confidence A; PMID 19006120, 20692357, 23983126]
AR (Androgen receptor) regulates transcription of [this gene product] [HTRIdb; PMID 20610535]
CTNNB1 (Catenin beta-1) represses transcription of [this gene product] [TFactS; PMID 16959035]
DNMT1 (DNA (cytosine-5)-methyltransferase 1) induces transcription of [this gene product] [SIGNOR; PMID 18413740]
DNMT3B (DNA (cytosine-5)-methyltransferase 3B) induces transcription of [this gene product] [SIGNOR; PMID 18413740]
E2F4 (Transcription factor E2F4) regulates transcription of [this gene product] [HTRIdb; PMID 17531812]
GTF3A (Transcription factor IIIA) induces transcription of [this gene product] [TRRUST, DoRothEA confidence D; PMID 19282432]
hsa-miR-345 targets the mRNA of [this gene product] [ncRDeathDB; PMID 21665895]
hsa-miR-345-3p targets the mRNA of [this gene product] [ncRDeathDB; PMID 21665895]
Phosphorylation at Ser187 by PRKCD [PhosphoSite, SIGNOR, Sparser; PMID 23108398, 25925243, 28680391]
Phosphorylation at Ser284 by CDK1 [PhosphoSite]
Phosphorylation at Thr285 by MAPK3 [PhosphoSite]; CDK1 [PhosphoSite, REACH, Sparser]; MTOR [HPRD, PhosphoSite, phosphoELM]
Phosphorylation at Ser289 by MAPK3 [PhosphoSite]; CDK1 [PhosphoSite]; MTOR [HPRD, PhosphoSite, phosphoELM]
Phosphorylation at Ser291 by CDK5 [SIGNOR; PMID 31955914]; CDK1 [PhosphoSite]
Phosphorylation at Ser377 by MAPK3 [PhosphoSite, SIGNOR; PMID 34215846]
Binding partners, no direction known: ARRDC3 [HuRI, IntAct; PMID 25416956, 32296183]; CRYAA [HINT, IntAct; PMID 33961781, 32814053]; DAZAP2 [HPRD, HuRI, IntAct, SPIKE; PMID 16189514, 25416956, 32296183, 16713569]; DVL2 [HPRD, SPIKE; PMID 16189514, 16713569]; ENTREP1 [HINT, HPRD, SPIKE; PMID 34927784, 16189514]; EYA2 [HuRI, IntAct; PMID 32296183]; HSPA1A [BioGRID, HPRD, HuRI, SPIKE; PMID 11527400, 10980614, 9873016, 16713569]; HSPA1B [HINT, HuRI; PMID 10980614, 19229298, 9873016]; HSPA4 [BioGRID, HINT, InnateDB; PMID 28859986, 12750378, 19931284, 21233200]; HSPB1 [HINT, IntAct, Lit-BM-17; PMID 25277244, 26496610, 30559338, 25036637, 32814053]; HSPB2 [HINT, HuRI, IntAct; PMID 33961781, 32296183]; LITAF [HuRI, IntAct; PMID 25416956, 31515488, 32296183]; MAGED1 [HuRI, IntAct; PMID 25416956, 32296183]; MLF2 [HINT, IntAct; PMID 26496610, 25036637]; PDLIM7 [HINT, HuRI, IntAct; PMID 33961781, 32296183]; PLCG1 [HINT, HPRD; PMID 10980614, 21233200]; SF3B4 [HuRI, IntAct; PMID 25416956, 32296183]; STUB1 [HINT, IntAct, Lit-BM-17; PMID 26496610, 25036637]; WBP2 [HuRI, IntAct; PMID 32296183]; WNK1 [SPIKE; PMID 20936779]

Intercellular roles and location: intracellular

Target: BAG3
Identifier: O95817
Protein name: BAG family molecular chaperone regulator 3